Reaction: 8-[(1R,2R)-3-oxo-2-{(Z)-pent-2-en-1-yl}cyclopentyl]octanoate (CHEBI:15720) + NADP(3-) (CHEBI:58349) => (15Z)-12-oxophyto-10,15-dienoate (CHEBI:57411) + NADPH(4-) (CHEBI:57783) + hydron (CHEBI:15378)

Mechanism proposal 1 (rating 3 of 3): The reaction proceeds via a ping-pong bi-bi mechanism. NAD(P)H reduces FMN by transfering a hydride ion to N(5) before the substrate binds. FMNH- subsequently transfers the hydride ion to C(beta) of the substrate. Tyr190 protonates C(alpha) of the substrate.
Step 1. 
References: (PMID:16983071)

Catalytic residues:
- His188 (His188 in PDB 2hsa chain A, CATH 3.20.20.70): electrostatic stabiliser
- His185 (His185 in PDB 2hsa chain A, CATH 3.20.20.70): electrostatic stabiliser
- Tyr190 (Tyr190 in PDB 2hsa chain A, CATH 3.20.20.70): proton shuttle (general acid/base)

The enzyme is 12-oxophytodienoate reductase (EC 1.3.1.42), M-CSA entry 697. Reference protein: OPR3 (Q9FEW9) of Solanum lycopersicum (Tomato) (Lycopersicon esculentum).
12-Oxophytodienoate reductase 3 (OPR3) from tomato catalyses the reduction of a carbon-carbon double bond in 9S, 13S-12-oxo-phytodienoate (9S, 13S-OPDA) producing 1S,2S-3-oxo-2(2'[Z]-pentenyl)-cyclopentane-1-octanoate. The product is subsequently converted to jasmonic acid which is a plant hormone. OPR3 is a homologue of old yellow enzyme (OYE) and has a similar catalytic mechanism. OPR3 dimerises with a low affinity in vitro but the dimer is not catalytically active. Dimerisation in vivo could be regulated by phosphorylation as part of a control mechanism..
